EC 1.8.1.7: glutathione-disulfide reductase (BRENDA) (part 2 of 17)
Reaction: 2 glutathione +

Protein (continued):
- Z; Euglena gracilis, Euglena gracilis Z [Shigeoka 1987, Montrichard 1999]
- alfalfa; Medicago sativa [Kidambi 1990]
- baker's yeast; Saccharomyces cerevisiae [Schirmer 1989, Colman 1971, Wong 1988, Carlberg 1977]
- calf; Bos taurus [Carlberg 1981b]
- cestode; Moniezia expansa [McCallum 1995]
- chloroquine-resistant and chloroquine-sensitive strains, overview, intraerythrocytic parasite; Plasmodium falciparum [Sarma 2003]
- cultivar Taichung Native 1; Oryza sativa [Hong 2009]
- cultivars EPACE-1 and 1183; Vigna unguiculata [Contour-Ansel 2006]
- cv. Alice; Zea mays [Bashir 2007]
- cyanobacterium; Limnospira maxima [Rendon 1986]
- durum wheat; Triticum turgidum subsp. durum [De Lamotte 2000]
- ecotype Col-0; Arabidopsis thaliana [Mhamdi 2010]
- enzyme is a bifunctional selenoprotein; Mus musculus, Rattus norvegicus [Su 2005]
- filamentous cyanobacterium; Anabaena sp., Anabaena sp. 7119 [Serrano 1984]
- i.e. CBS2359; Kluyveromyces lactis, Kluyveromyces lactis NRRL-Y1140 [Garcia-Leiro 2010]
- iron-grown, AP19-3; Acidithiobacillus ferrooxidans, Acidithiobacillus ferrooxidans AP19-3 [Sugio 1995]
- isozymes from the cold-hardened strains GR-1H and GR-2H and noncold-hardened strains GR1NH and GR-2NH; red spruce; Picea rubens [Hausladen 1994]
- parasite isolated from mice, enzyme is a multifunctional thioredoxin-glutathione reductase TGR; Taenia crassiceps [Rendon 2004]
- parasitic protozoa; Trypanosoma brucei gambiense, Trypanosoma brucei rhodesiense [Cunningham 1994]
- pea; Pisum sativum [Connell 1986, Bielawski 1986]
- review; Escherichia coli, Penicillium chrysogenum, Rattus norvegicus [Williams 1976]
- rice; Oryza sativa [Ida 1971a, Ida 1971b]
- sainfoin; Onobrychis viciifolia [Kidambi 1990]
- sea urchin, review; Hemicentrotus pulcherrimus [Williams 1976]
- spinach; Spinacia oleracea [Schirmer 1989, Wong 1988, Wirth 1978, Halliwell 1978]
- strain 011; Escherichia coli, Escherichia coli 11 [Pigiet 1977]
- thioredoxin reductase, EC 1.8.1.9, with additional glutathione reductase activity; Haemonchus contortus [Plancarte 2017]
- toad; Bufo bufo [Schirmer 1989]
- yeast, IFO 0895; Cyberlindnera mrakii [Miki 1996]
- A0A068EUE1; Cenchrus americanus [Achary 2015]
- A0A2K1XHK8, A0A2K2BSL2, A9PHY8; Populus trichocarpa [Liu 2020]
- D5LPR3; Hevea brasiliensis [Deng 2015]
- EMB2360 (P42770); Arabidopsis thaliana [Ding 2016, Yu 2013]
- GLR1 (P41921); Saccharomyces cerevisiae, Saccharomyces cerevisiae ATCC 204508 [Yu 2007, Dalmizrak 2018]
- GLR1 (Q59NQ5); Candida albicans [Ku 2017]
- GOR (P80461); Nicotiana tabacum [Ding 2009]
- gor (Q56S00) (Xanthomonas campestris pv. phaseoli); Xanthomonas campestris [Loprasert 2005]
- gor (Q60151); Streptococcus thermophilus [Gholampour-Faroji 2019]
- GRC2 (P48642); Oryza sativa [Kim 2012]
- GRC2 (P48642) (cv. Taichung Native 1); Oryza sativa [Tsai 2005]
- Gsr (F1LRE1); Rattus norvegicus [Gonul Baltaci 2018]
- GSR (P00390); Homo sapiens [Stoll 1997, Savvides 2002, Sarma 2003, Hu 2007, Iribarne 2009]
- Gsr (P47791); Mus musculus [Hoffmann 2017]
- gsr-1 (Q93379); Caenorhabditis elegans [Lueersen 2013]
- HvGR1 (A8CCK2), HvGR2 (A8CCK8) (HvGR1 (A8CCK2): L. cv. Ehimehadaka no. 1; HvGR2 (A8CCK8): L. cv. Ehimehadaka no. 1); Hordeum vulgare [Bashir 2007]
- NCLIV_063590 (F0VQD6); Neospora caninum, Neospora caninum Liverpool [Venancio-Brochi 2021]
- Q43154; Spinacia oleracea [Rodionova 2017]
- Q7XEM9 (cultivar Tainung 67); Oryza sativa [Wu 2013]
- Q9NL96 (strain ATCC 24466 and 24467); Physarum polycephalum [Minami 2003]
- TGR (Q962Y6); Schistosoma mansoni [Sharma 2009]

Reaction and mechanism:
- 2 glutathione + NADP+ = glutathione disulfide + NADPH + H+ (GSSG-binding site); Homo sapiens [Schirmer 1989]
- 2 glutathione + NADP+ = glutathione disulfide + NADPH + H+ (active site structure); Homo sapiens [Sarma 2003]
- 2 glutathione + NADP+ = glutathione disulfide + NADPH + H+ (active site structure, Cys39/Cys44 are involved); Plasmodium falciparum [Sarma 2003]
- 2 glutathione + NADP+ = glutathione disulfide + NADPH + H+ (analogous to trypanothione reductase); Trypanosoma brucei rhodesiense, Trypanosoma brucei gambiense [Cunningham 1994]
- 2 glutathione + NADP+ = glutathione disulfide + NADPH + H+ (branching mechanism); Chlamydomonas reinhardtii [Takeda 1993]
- 2 glutathione + NADP+ = glutathione disulfide + NADPH + H+ (catalytic cycle); Homo sapiens [Krauth-Siegel 1989]
- 2 glutathione + NADP+ = glutathione disulfide + NADPH + H+ (cofactor binding of glutathione reductase with FAD analogues, reconstitution); Homo sapiens, Oryctolagus cuniculus [Krauth-Siegel 1985, Zanetti 1986]
- 2 glutathione + NADP+ = glutathione disulfide + NADPH + H+ (enzyme contains a catalytic selenocysteine); Rattus norvegicus [Su 2005]
- 2 glutathione + NADP+ = glutathione disulfide + NADPH + H+ (inhibition mechanism); Homo sapiens [Cunningham 1994]
- 2 glutathione + NADP+ = glutathione disulfide + NADPH + H+ (mechanism); Escherichia coli, Homo sapiens, Rattus norvegicus, Saccharomyces cerevisiae, Penicillium chrysogenum, Hemicentrotus pulcherrimus, Plasmodium falciparum [Schirmer 1989, Schulz 1978, Krauth-Siegel 1985, Ii 1974, Bohme 2000, Krauth-Siegel 1989, Gallwitz 1999]
- 2 glutathione + NADP+ = glutathione disulfide + NADPH + H+ (member of pyridine-nucleotide disulfide oxidoreductase family of flavoenzymes); Anabaena sp., Homo sapiens [Danielson 1999, Krauth-Siegel 1989, Stoll 1997]
- 2 glutathione + NADP+ = glutathione disulfide + NADPH + H+ (molecular modeling of enzyme inactivation by peroxynitrite, structure analysis); Bos taurus [Francescutti 1996]
- 2 glutathione + NADP+ = glutathione disulfide + NADPH + H+ (ping-pong mechanism); Homo sapiens, Saccharomyces cerevisiae, Spinacia oleracea [Wong 1988]
- 2 glutathione + NADP+ = glutathione disulfide + NADPH + H+ (recombinant glutathione-trypanothione reductase-like enzyme, substrate binding, three dimensional structure, complex formation); Homo sapiens [Stoll 1997]
- 2 glutathione + NADP+ = glutathione disulfide + NADPH + H+ (substrate and cofactor binding site, three-dimensional structure); Homo sapiens, Anabaena sp. [Untucht-Grau 1981, Danielson 1999, Krauth-Siegel 1989]
- 2 glutathione + NADP+ = glutathione disulfide + NADPH + H+ (sulfhydryl groups and histidine residues are essential for the catalytic properties of the enzyme); Triticum aestivum [Lascano 2001]
- 2 glutathione + NADP+ = glutathione disulfide + NADPH + H+ (the enzyme follows the Ping Pong mechanism); Bos taurus [Ulusu 2007]
- 2 glutathione + NADP+ = glutathione disulfide + NADPH + H+ (the multifunctional enzyme possesses both thioredoxin reductase activity, EC 1.8.1.9, glutathione reductase activity, EC 1.8.1.7, and glutaredoxin activity); Taenia crassiceps [Rendon 2004]

Natural substrates and products:
- drug resistance to doxorubicin or selenite does not influence the enzyme activity in lung cancer cells; Homo sapiens [Bjoerkhem-Bergman 2002]
- enzyme forms a disulfide bond formation system together with glutathione peroxidase GPx4; Rattus norvegicus [Su 2005]
- enzyme forms a disulfide bond formation system together with glutathione peroxidase GPx4, selenium regulates the enzyme expression pattern; Mus musculus [Su 2005]
- enzyme is connected to neuronal loss during progression of neurodegenerative disorders; Bos taurus [Dringen 2002]
- enzyme is connected to neuronal loss during progression of neurodegenerative disorders like Alzheimer's or Parkinson's disease; Homo sapiens [Dringen 2002]
- glutathione redox cycle; Homo sapiens [Schirmer 1989]
- modulation of the redox state of tubulin by an artificial glutathione/glutaredoxin reductase system, repair of peroxynitrite-induced disulfides in porcine brain tubulin, overview; Saccharomyces cerevisiae [Landino 2004]
- no activity with L-gamma-glutamyl-2-methyl-L-cysteinyl-glycine disulfide; Saccharomyces cerevisiae [Kedrowski 2014]
- prior inhibition of glutathione reductase activity protects against the toxicity of Cr6+ to a significant extent, suggesting that it reduces Cr6+ to a toxic metabolite; Homo sapiens [Lalaouni 2007]
- the antioxidant enzyme is important in the parasite sensitive to oxidative stress; Plasmodium falciparum [Sarma 2003]
- glutathione disulfide + NADPH + H+ -> 2 glutathione + NADP+; Saccharomyces cerevisiae, Saccharomyces cerevisiae BY4742, Streptococcus thermophilus, Planiliza haematocheilus, Neospora caninum, Neospora caninum Liverpool, Psychrobacter sp. ANT206, Saccharomyces cerevisiae ATCC 204508, Mus musculus, Populus trichocarpa [Horn 2018, Gholampour-Faroji 2019, Harasgama 2020, Venancio-Brochi 2021, Wang 2020, Dalmizrak 2018, Hoffmann 2017, Liu 2020]
- glutathione disulfide + NADPH + H+ -> 2 glutathione + NADP+ (the enzyme is an important oxidoreductase that helps maintain redox homeostasis); Sphingomonas sp. [VuThi 2019]
- glutathione disulfide + NADPH + H+ -> glutathione + NADP+; Homo sapiens, Plasmodium falciparum, Plasmodium falciparum FcB1, Mus musculus, Bos taurus, Camelus dromedarius, Oncorhynchus mykiss, Oryza sativa, Setaria cervi, Vigna radiata var. radiata, Beta vulgaris, Triticum aestivum, Spinacia oleracea, Pisum sativum, Zea mays, Nicotiana tabacum, Glycine max, Arachis hypogaea, Cucumis sativus, Cucumis melo, Cajanus cajan, Citrullus lanatus, Acorus calamus, Citrus trifoliata, Arabidopsis thaliana, Kluyveromyces lactis, Kluyveromyces lactis NRRL-Y1140 [Iribarne 2009, Grellier 2010, Li 2010, Tandogan 2011, Al-Senaidy 2010, Yan 2013, Karaman 2012, Ekinci 2013, Kim 2012, Yadav 2013, Wu 2013, Gill 2013, Mhamdi 2010, Tandogan 2010c, Garcia-Leiro 2010]
- glutathione disulfide + NADPH + H+ => glutathione + NADP+; Saccharomyces cerevisiae, Setaria cervi [Kedrowski 2014, Arora 2013]
- glutathione disulfide + NADPH -> glutathione + NADP+; Oryza sativa, Gallus gallus, Saccharomyces cerevisiae, Homo sapiens, Rattus norvegicus, Plasmodium falciparum, Mus musculus, Physarum polycephalum, Oryctolagus cuniculus, Ovis aries, Equus caballus, Taenia crassiceps, Pisum sativum, Bos taurus [Tsai 2005, Erat 2005a, Landino 2004, Bjoerkhem-Bergman 2002, Fujii 2002, Savvides 2002, Su 2005, Erat 2005b, Minami 2003, Dringen 2002, Rendon 2004, Chew 2003, Erat 2003]
- glutathione disulfide + NADPH -> glutathione + NADP+ (antioxidant enzyme, protects the pancreatic cell against reactive oxygen species involved in the diabetogenic agent-induced dysfunction of pancreatic-beta-cells); Rattus norvegicus [Nagaoka 2004]
- glutathione disulfide + NADPH -> glutathione + NADP+ (enzyme is required for disposal of peroxides and radicals especially in the brain); Homo sapiens, Bos taurus [Dringen 2002]
- glutathione disulfide + NADPH -> glutathione + NADP+ (enzyme produces glutathione in spermatozoa which is required for reduction and antioxidant defense by glutathione peroxidase, enzyme is involved in protection of the cells against oxidative damage, regulatory of pentose phosphate pathway, pathway overview); Homo sapiens [Williams 2004]
- glutathione disulfide + NADPH -> glutathione + NADP+ (key enzyme in maintaining the reducing environment in the cell, maintainance of sulfhydryl redox potential in the cytoplasm); Escherichia coli [Knapp 2004]
- glutathione disulfide + NADPH <=> glutathione + NADP+; Plasmodium falciparum, Homo sapiens [Sarma 2003]
- GSSG + NADPH -> glutathione + NADP+; Homo sapiens, Saccharomyces cerevisiae, Hemicentrotus pulcherrimus, Rattus norvegicus, Phycomyces blakesleeanus, Triticum aestivum, Ovis aries [Williams 1976, Schirmer 1989, Montero 1988, Harding 1973]
- GSSG + NADPH -> glutathione + NADP+ (enzyme plays a key role in nutrient-induced increase in the thiol content of pancreatic-islet cells and this increase itself participates in the coupling of metabolic to secretory events); Rattus norvegicus [Malaisse 1985]
- GSSG + NADPH -> glutathione + NADP+ (high GSSG level in dormant stage); Bufo bufo [Schirmer 1989]
- GSSG + NADPH -> glutathione + NADP+ (maintenance of glutathione/GSSG ratio is a protective mechanism for intracellular thiols during growth in atmospheric oxygen); Mus musculus, Escherichia coli, Homo sapiens, Sus scrofa, Saccharomyces cerevisiae, Bos taurus, Oryctolagus cuniculus, Penicillium chrysogenum, Spinacia oleracea, Meriones unguiculatus, Allochromatium vinosum, Scombridae, Plasmodium vinckei, Moniezia expansa [Schirmer 1989, McCallum 1995]
- GSSG + NADPH -> glutathione + NADP+ (maintenance of high levels of GSH in cytoplasm); Homo sapiens [Schulz 1978]
- GSSG + NADPH -> glutathione + NADP+ (probably major source of NADP+ for the pentose phosphate pathway in the lens); Homo sapiens [Harding 1973]
- GSSG + NADPH -> glutathione + NADP+ (production of substrate for: glutathione peroxidase EC 1.11.1.9, glutathione-homocystine oxidoreductase EC 1.8.4.1, glutathione-protein disulfide oxidoreductase EC 1.8.4.2); Escherichia coli, Rattus norvegicus, Penicillium chrysogenum, Escherichia coli B / ATCC 11303, Escherichia coli Crookes, Escherichia coli M191-6 [Williams 1976]
- GSSG + NADPH -> glutathione + NADP+ (role in cell division cycle and in stress adaption on cellular level); Homo sapiens [Schulz 1978]
- GSSG + NADPH -> glutathione + NADP+ (serves in detoxification); Pisum sativum [Connell 1986]
- GSSG + NADPH -> glutathione + NADP+ (specific for GSSG); Achromobacter starkeyi [Ruiz-Herrera 1968]
- GSSG + NADPH <=> glutathione + NADP+; Escherichia coli, Escherichia coli S33 [Mata 1984]

References:
[Williams 1976] Williams, C.H. Flavin-containing dehydrogenases (1976), The Enzymes, 3rd Ed. (Boyer, P. D. , ed. ), 13, 89-173.
[Schirmer 1989] Schirmer, R.H.; Krauth-Siegel, R.L.; Schulz, G.E. Glutathione reductase (1989), Coenzymes and cofactors, Glutathione, Chem. Biochem. Med. Aspects Pt. A (Dolphin D, Poulson R, Avromonic O, eds. ) John Wiley & Sons, New York, 3, 553-596.
[Colman 1971] Colman, R.F. Glutathione reductase (yeast) (1971), Methods Enzymol., 17, 500-503.
[Ruiz-Herrera 1968] Ruiz-Herrera, J.; Amezcua-Ortega, R.; Trujillo, A. Purification and properties of a disulfide reductase obtained from Achromobacter starkeyi (1968), J. Biol. Chem., 243, 4083-4088.
[Schulz 1978] Schulz, G.E.; Schirmer, R.H.; Pai, E.F. The three-diemensional structure of glutathione reductase and its substrate complexes at 0.3 nm resolution (1978), Flavins and Flavoproteins (Proc. Int. Symp. , 6th, Meeting, Yagi, K. , Yamano, T. , eds. ), , 557-567.
[Kidambi 1990] Kidambi, S.P.; Mahan, J.R.; Matches, A.G. Purification and thermal dependence of glutathione reductase from two forage legume species (1990), Plant Physiol., 92, 363-367.
[Wong 1988] Wong, K.K.; Vanoni, M.A.; Blanchard, J.S. Glutathione reductase: solvent equilibrium and kinetic isotope effects (1988), Biochemistry, 27, 7091-7096.
[Montero 1988] Montero, S.; De Arriaga, D.; Soler, J. Purification and characterization of glutathione reductase from mycelium of Phycomyces blakesleeanus (1988), Biochim. Biophys. Acta, 952, 56-66.
[Shigeoka 1987] Shigeoka, S.; Onishi, T.; Nakano, Y.; Kitaoka, S. Characterization and physiological function of glutathione reductase in Euglena gracilis z (1987), Biochem. J., 242, 511-515.
[Harding 1973] Harding, J.J. Affinity chromatography in the purification of glutathione reductase (1973), J. Chromatogr., 77, 191-199.
[Untucht-Grau 1981] Untucht-Grau, R.; Schirmer, R.H.; Schirmer, I.; Krauth-Siegel, R.L. Glutathione reductase from human erythrocytes: amino-acid sequence of the structurally known FAD-binding domain (1981), Eur. J. Biochem., 120, 407-419.
[Krauth-Siegel 1985] Krauth-Siegel, R.L.; Schirmer, R.H.; Ghisla, S. FAD analogues as prosthetic groups of human glutathione reductase. Properties of the modified enzyme species and comparisons with the active site structure (1985), Eur. J. Biochem., 148, 335-344.
[Connell 1986] Connell, J.P.; Mullet, J.E. Pea chloroplast glutathione reductase: purification and characterization (1986), Plant Physiol., 82, 351-356.
[Bielawski 1986] Bielawski, W.; Joy, K.W. Properties of glutathione reductase from chloroplasts and roots of pea (1986), Phytochemistry, 25, 2261-2265.
[Rendon 1986] Rendon, J.L.; Calcagno, M.; Mendoza-Hernandez, G.; Ondarza, R.N. Purification, properties, and oligomeric structure of glutathione reductase from the cyanobacterium Spirulina maxima (1986), Arch. Biochem. Biophys., 248, 215-223.
[Zanetti 1986] Zanetti, G.; Beretta, C.; Malandra, D. Properties of rabbit liver glutathione reductase reconstituted with FAD analogs (1986), Arch. Biochem. Biophys., 244, 831-837.
[Malaisse 1985] Malaisse, W.J.; Dufrane, S.P.; Mathias, P.C.F.; Carpinelli, A.R.; Malaisse-Lagae, F.; Garcia-Morales, P.; Valverde, I.; Sener, A. The coupling of metabolic to secretory events in pancreatic islets. The possible role of glutathione reductase (1985), Biochim. Biophys. Acta, 844, 256-264.
[Mata 1984] Mata, A.M.; Pinto, M.C. Purification by affinity chromatography of glutathione reductase (EC 1.6.4.2) from Escherichia coli and characterization of such enzyme (1984), Z. Naturforsch. C, 39, 908-915.
[Serrano 1984] Serrano, A.; Rivas, J.; Losada, M. Purification and properties of glutathione reductase from the cyanobacterium Anabaena sp. strain 7119 (1984), J. Bacteriol., 158, 317-324.
[Carlberg 1981b] Carlberg, I.; Mannervik, B. Purification and characterization of glutathione reductase from calf liver. An improved procedure for affinity chromatography on 2,5-ADP-Sepharose 4B (1981), Anal. Biochem., 116, 531-536.
[Wirth 1978] Wirth, E.; Latzko, E. Partial purification and properties of spinach leaf glutathione reductase (1978), Z. Pflanzenphysiol., 89, 69-75.
[Halliwell 1978] Halliwell, B.; Foyer, C.H. Properties and physiological function of a glutathione reductase purified from spinach leaves by affinity chromatography (1978), Planta, 139, 9-17.
[Carlberg 1977] Carlberg, I.; Mannervik, B. Purification by affinity chromatography of yeast glutathione reductase, the enzyme responsible for the NADPH-dependent reduction of the mixed disulfide of coenzyme A and glutathione (1977), Biochim. Biophys. Acta, 484, 268-274.
[Pigiet 1977] Pigiet, V.P.; Conley, R.R. Purification of thioredoxin, thioredoxin reductase, and glutathione reductase by affinity chromatography (1977), J. Biol. Chem., 252, 6367-6372.
[Ii 1974] Ii, I.; Sakai, H. Glutathione reductase in the sea urchin egg. I. Purification and general properties (1974), Biochim. Biophys. Acta, 350, 141-150.
[Ida 1971a] Ida, S.; Morita, Y. Studies on respiratory enzymes in rice kernel. Part VII. Purification of an acidic flavoprotein, glutathione reductase, from rice embryos (1971), Agric. Biol. Chem., 35, 1542-1549.
[Ida 1971b] Ida, S.; Morita, Y. Studies on respiratory enzymes in rice kernel. Part VIII. Enzymatic properties and physical and chemical characterization of glutathione reductase from rice embryos (1971), Agric. Biol. Chem., 35, 1550-1557.
[McCallum 1995] McCallum, M.J.; Barrett, J. The purification and properties of glutathione reductase from the cestode Moniezia expansa (1995), Int. J. Biochem. Cell Biol., 27, 393-401.
[Hausladen 1994] Hausladen, A.; Alscher, R.G. Cold-hardiness-specific glutathione reductase isoenzymes in red spruce. Thermal dependence of kinetic parameters and possible regulatory mechanisms (1994), Plant Physiol., 105, 215-223.
[Bohme 2000] Bohme, C.C.; Arscott, L.D.; Becker, K.; Schirmer, R.H.; Williams, C.H., Jr. Kinetic characterization of glutathione reductase from the malarial parasite Plasmodium falciparum. Comparison with the human enzyme (2000), J. Biol. Chem., 275, 37317-37323.
[Cunningham 1994] Cunningham, M.L.; Zvelebil, M.J.J.M.; Fairlamb, A.H. Mechanism of inhibition of trypanothione reductase and glutathione reductase by trivalent organic arsenicals (1994), Eur. J. Biochem., 221, 285-295.
[Takeda 1993] Takeda, T.; Ishikawa, T.; Shigeoka, S.; Hirayama, O.; Mitsunaga, T. Purification and characterization of glutathione reductase from Chlamydomonas reinhardtii (1993), J. Gen. Microbiol., 139, 2233-2238.
[Francescutti 1996] Francescutti, D.; Baldwin, J.; Lee, L.; Mutus, B. Peroxynitrite modification of glutathione reductase: modeling studies and kinetic evidence suggest the modification of tyrosines at the glutathione disulfide binding site (1996), Protein Eng., 9, 189-194.
[Miki 1996] Miki, T.; Tsujimoto, Y.; Miyabe, S.; Sugiyama, K.i.; Izawa, S.; Inoue, Y.; Kimura, A. Oxidative stress response in yeast: purification and characterization of glutathione reductase from Hansenula mrakii (1996), Biosci. Biotechnol. Biochem., 60, 1207-1209.
[Sugio 1995] Sugio, T.; Matsugi, S.; Tanaka, T.; Fujita, M.; Tano, T. Purification and some properties of glutathione reductase from iron-oxidizing bacterium Thiobacillus ferrooxidans (1995), Biosci. Biotechnol. Biochem., 59, 1568-1570.
[Danielson 1999] Danielson, U.H.; Jiang, F.; Hansson, L.O.; Mannervik, B. Probing the kinetic mechanism and coenzyme specificity of glutathione reductase from the Cyanobacterium Anabaena PCC 7120 by redesign of the pyridine-nucleotide-binding site (1999), Biochemistry, 38, 9254-9263.
[De Lamotte 2000] De Lamotte, F.; Vianey-Liaud, N.; Duviau, M.P.; Kobrehel, K. Glutathione reductase in wheat grain. 1. Isolation and characterization (2000), J. Agric. Food Chem., 48, 4978-4983.
[Lascano 2001] Lascano, H.R.; Casano, L.M.; Melchiorre, M.N.; Trippi, V.S. Biochemical and molecular characterisation of wheat chloroplastic glutathione reductase (2001), Biol. Plant., 44, 509-516.
[Krauth-Siegel 1989] Krauth-Siegel, R.L.; Jockers-Scheruebl, M.C.; Becker, K.; Schirmer, R.H. NADPH-dependent disulphide reductases (1989), Biochem. Soc. Trans., 17, 315-317.
[Stoll 1997] Stoll, V.S.; Simpson, S.J.; Krauth-Siegel, R.L.; Walsh, C.T.; Pai, E.F. Glutathione reductase turned into trypanothione reductase: structural analysis of an engineered change in substrate specificity (1997), Biochemistry, 36, 6437-6447.
[Montrichard 1999] Montrichard, F.; Le Guen, F.; Laval-Martin, D.L.; Davioud-Charvet, E. Evidence for the co-existence of glutathione reductase and trypanothione reductase in the non-trypanosomatid Euglenozoa: Euglena gracilis Z (1999), FEBS Lett., 442, 29-33.
[Gallwitz 1999] Gallwitz, H.; Bonse, S.; Martinez-Cruz, A.; Schlichting, I.; Schumacher, K.; Krauth-Siegel, R.L. Ajoene is an inhibitor and subversive substrate of human glutathione reductase and Trypanosoma cruzi trypanothione reductase: crystallographic, kinetic, and spectroscopic studies (1999), J. Med. Chem., 42, 364-372.
[Tsai 2005] Tsai, Y.C.; Hong, C.Y.; Liu, L.F.; Kao, C.H. Expression of ascorbate peroxidase and glutathione reductase in roots of rice seedlings in response to NaCl and H2O2 (2005), J. Plant Physiol., 162, 291-299.
[Erat 2005a] Erat, M.; Demir, H.; Sakiroglu, H. Purification of glutathione reductase from chicken liver and investigation of kinetic properties (2005), Appl. Biochem. Biotechnol., 125, 127-138.
[Landino 2004] Landino, L.M.; Moynihan, K.L.; Todd, J.V.; Kennett, K.L. Modulation of the redox state of tubulin by the glutathione/glutaredoxin reductase system (2004), Biochem. Biophys. Res. Commun., 314, 555-560.
[Bjoerkhem-Bergman 2002] Bjoerkhem-Bergman, L.; Jonsson, K.; Eriksson, L.C.; Olsson, J.M.; Lehmann, S.; Paul, C.; Bjornstedt, M. Drug-resistant human lung cancer cells are more sensitive to selenium cytotoxicity. Effects on thioredoxin reductase and glutathione reductase (2002), Biochem. Pharmacol., 63, 1875-1884.
[Williams 2004] Williams, A.C.; Ford, W.C. Functional significance of the pentose phosphate pathway and glutathione reductase in the antioxidant defenses of human sperm (2004), Biol. Reprod., 71, 1309-1316.
[Knapp 2004] Knapp, K.G.; Swartz, J.R. Cell-free production of active E. coli thioredoxin reductase and glutathione reductase (2004), FEBS Lett., 559, 66-70.
[Fujii 2002] Fujii, T.; Endo, T.; Fujii, J.; Taniguchi, N. Differential expression of glutathione reductase and cytosolic glutathione peroxidase, GPX1, in developing rat lungs and kidneys (2002), Free Radic. Res., 36, 1041-1049.
[Savvides 2002] Savvides, S.N.; Scheiwein, M.; Bohme, C.C.; Arteel, G.E.; Karplus, P.A.; Becker, K.; Schirmer, R.H. Crystal structure of the antioxidant enzyme glutathione reductase inactivated by peroxynitrite (2002), J. Biol. Chem., 277, 2779-2784.
[Su 2005] Su, D.; Novoselov, S.V.; Sun, Q.A.; Moustafa, M.E.; Zhou, Y.; Oko, R.; Hatfield, D.L.; Gladyshev, V.N. Mammalian selenoprotein thioredoxin/glutathione reductase: roles in disulfide bond formation and sperm maturation (2005), J. Biol. Chem., 280, 26491-26498.
[Erat 2005b] Erat, M.; Sakiroglu, H.; Ciftci, M. Effects of some antibiotics on glutathione reductase activities from human erythrocytes in vitro and from rat erythrocytes in vivo (2005), J. Enzyme Inhib. Med. Chem., 20, 69-74.
[Minami 2003] Minami, Y.; Kohama, T.; Sekimoto, Y.J.; Akasaka, K.; Matsubara, H. Isolation and characterization of glutathione reductase from Physarum polycephalum and stage-specific expression of the enzyme in life-cycle stages with different oxidation-reduction levels (2003), J. Eukaryot. Microbiol., 50, 317-323.
[Sarma 2003] Sarma, G.N.; Savvides, S.N.; Becker, K.; Schirmer, M.; Schirmer, R.H.; Karplus, P.A. Glutathione reductase of the malarial parasite Plasmodium falciparum: crystal structure and inhibitor development (2003), J. Mol. Biol., 328, 893-907.
[Dringen 2002] Dringen, R.; Gutterer, J.M. Glutathione reductase from bovine brain (2002), Methods Enzymol., 348, 281-288.
[Rendon 2004] Rendon, J.L.; del Arenal, I.P.; Guevara-Flores, A.; Uribe, A.; Plancarte, A.; Mendoza-Hernandez, G. Purification, characterization and kinetic properties of the multifunctional thioredoxin-glutathione reductase from Taenia crassiceps metacestode (cysticerci) (2004), Mol. Biochem. Parasitol., 133, 61-69.
[Chew 2003] Chew, O.; Rudhe, C.; Glaser, E.; Whelan, J. Characterization of the targeting signal of dual-targeted pea glutathione reductase (2003), Plant Mol. Biol., 53, 341-356.
[Erat 2003] Erat, M.; Sakiroglu, H.; Ciftci, M. Purification and characterization of glutathione reductase from bovine erythrocytes (2003), Prep. Biochem. Biotechnol., 33, 283-300.
[Nagaoka 2004] Nagaoka, Y.; Iuchi, Y.; Ikeda, Y.; Fujii, J. Glutathione reductase is expressed at high levels in pancreatic islet cells (2004), Redox Rep., 9, 321-324.
[Contour-Ansel 2006] Contour-Ansel, D.; Torres-Franklin, M.L.; Cruz DE Carvalho, M.H.; DArcy-Lameta, A.; Zuily-Fodil, Y. Glutathione reductase in leaves of cowpea: cloning of two cDNAs, expression and enzymatic activity under progressive drought stress, desiccation and abscisic acid treatment (2006), Ann. Bot., 98, 1279-1287.
[Loprasert 2005] Loprasert, S.; Whangsuk, W.; Sallabhan, R.; Mongkolsuk, S. The unique glutathione reductase from Xanthomonas campestris: gene expression and enzyme characterization (2005), Biochem. Biophys. Res. Commun., 331, 1324-1330.
[Hu 2007] Hu, Y.; Urig, S.; Koncarevic, S.; Wu, X.; Fischer, M.; Rahlfs, S.; Mersch-Sundermann, V.; Becker, K. Glutathione- and thioredoxin-related enzymes are modulated by sulfur-containing chemopreventive agents (2007), Biol. Chem., 388, 1069-1081.
[Ulusu 2007] Ulusu, N.N.; Tandogan, B. Purification and kinetic properties of glutathione reductase from bovine liver (2007), Mol. Cell. Biochem., 303, 45-51.
[Bashir 2007] Bashir, K.; Nagasaka, S.; Itai, R.N.; Kobayashi, T.; Takahashi, M.; Nakanishi, H.; Mori, S.; Nishizawa, N.K. Expression and enzyme activity of glutathione reductase is upregulated by Fe-deficiency in graminaceous plants (2007), Plant Mol. Biol., 65, 277-284.
[Yu 2007] Yu, J.; Zhou, C. Crystal structure of glutathione reductase Glr1 from the yeast Saccharomyces cerevisiae (2007), Proteins Struct. Funct. Bioinform., 68, 972-979.
[Lalaouni 2007] Lalaouni, A.; Henderson, C.; Kupper, C.; Grant, M.H. The interaction of chromium (VI) with macrophages: depletion of glutathione and inhibition of glutathione reductase (2007), Toxicology, 236, 76-81.
[Sharma 2009] Sharma, M.; Khanna, S.; Bulusu, G.; Mitra, A. Comparative modeling of thioredoxin glutathione reductase from Schistosoma mansoni: a multifunctional target for antischistosomal therapy (2009), J. Mol. Graph. Model., 27, 665-675.
[Iribarne 2009] Iribarne, F.; Paulino, M.; Aguilera, S.; Tapia, O. Assaying phenothiazine derivatives as trypanothione reductase and glutathione reductase inhibitors by theoretical docking and Molecular Dynamics studies (2009), J. Mol. Graph. Model., 28, 371-381.
[Hong 2009] Hong, C.Y.; Chao, Y.Y.; Yang, M.Y.; Cho, S.C.; Huei Kao, C. Na+ but not Cl- or osmotic stress is involved in NaCl-induced expression of glutathione reductase in roots of rice seedlings (2009), J. Plant Physiol., 166, 1598-1606.
[Ding 2009] Ding, S.; Lu, Q.; Zhang, Y.; Yang, Z.; Wen, X.; Zhang, L.; Lu, C. Enhanced sensitivity to oxidative stress in transgenic tobacco plants with decreased glutathione reductase activity leads to a decrease in ascorbate pool and ascorbate redox state (2009), Plant Mol. Biol., 69, 577-592.
[Grellier 2010] Grellier, P.; Maroziene, A.; Nivinskas, H.; Sarlauskas, J.; Aliverti, A.; Cenas, N. Antiplasmodial activity of quinones: roles of aziridinyl substituents and the inhibition of Plasmodium falciparum glutathione reductase (2010), Arch. Biochem. Biophys., 494, 32-39.
[Li 2010] Li, S.; Zhang, J.; Li, J.; Chen, D.; Matteucci, M.; Curd, J.; Duan, J.X. Inhibition of both thioredoxin reductase and glutathione reductase may contribute to the anticancer mechanism of TH-302 (2010), Biol. Trace Elem. Res., 136, 294-301.
[Tandogan 2011] Tandogan, B.; Guevenc, A.; Calis, I.; Ulusu, N.N. In vitro effects of compounds isolated from Sideritis brevibracteata on bovine kidney cortex glutathione reductase (2011), Acta Biochim. Pol., 58, 471-475.
[Al-Senaidy 2010] Al-Senaidy, A. Purification and characterization of glutathione reductase from camel (Camelus dromedaries) erythrocytes (2010), Eur. J. Sci. Res., 48, 142-154.
[Yan 2013] Yan, J.; Ralston, M.M.; Meng, X.; Bongiovanni, K.D.; Jones, A.L.; Benndorf, R.; Nelin, L.D.; Joshua Frazier, W.; Rogers, L.K.; Smith, C.V.; Liu, Y. Glutathione reductase is essential for host defense against bacterial infection (2013), Free Radic. Biol. Med., 61C, 320-332.
[Karaman 2012] Karaman, M.; Akkemik, E.; Budak, H.; Ciftci, M. In vitro effects of some drugs on human erythrocyte glutathione reductase (2012), J. Enzyme Inhib. Med. Chem., 27, 18-23.
[Ekinci 2013] Ekinci, D.; Sentuerk, M. Assesment of metal inhibition of antioxidant enzyme glutathione reductase from rainbow trout liver (2013), J. Enzyme Inhib. Med. Chem., 28, 11-15.
[Kedrowski 2014] Kedrowski, B.L.; Gutow, J.H.; Stock, G.; Smith, M.; Jordan, C.; Masterson, D.S. Glutathione reductase activity with an oxidized methylated glutathione analog (2014), J. Enzyme Inhib. Med. Chem., 29, 491-494.
[Kim 2012] Kim, I.S.; Kim, Y.S.; Yoon, H.S. Glutathione reductase from Oryza sativa increases acquired tolerance to abiotic stresses in a genetically modified Saccharomyces cerevisiae strain (2012), J. Microbiol. Biotechnol., 22, 1557-1567.
[Arora 2013] Arora, K.; Ahmad, R.; Srivastava, A. Purification and characterization of glutathione reductase (E.C. 1.8.1.7) from bovine filarial worms Setaria cervi (2013), J. Parasit. Dis., 37, 94-104.
[Yadav 2013] Yadav, S.S.; Srikanth, E.; Singh, N.; Rathaur, S. Identification of GR and TrxR systems in Setaria cervi: Purification and characterization of glutathione reductase (2013), Parasitol. Int., 62, 193-198.
[Wu 2013] Wu, T.M.; Lin, W.R.; Kao, Y.T.; Hsu, Y.T.; Yeh, C.H.; Hong, C.Y.; Kao, C.H. Identification and characterization of a novel chloroplast/mitochondria co-localized glutathione reductase 3 involved in salt stress response in rice (2013), Plant Mol. Biol., 83, 379-390.
[Gill 2013] Gill, S.S.; Anjum, N.A.; Hasanuzzaman, M.; Gill, R.; Trivedi, D.K.; Ahmad, I.; Pereira, E.; Tuteja, N. Glutathione and glutathione reductase: a boon in disguise for plant abiotic stress defense operations (2013), Plant Physiol. Biochem., 70, 204-212.
[Mhamdi 2010] Mhamdi, A.; Hager, J.; Chaouch, S.; Queval, G.; Han, Y.; Taconnat, L.; Saindrenan, P.; Gouia, H.; Issakidis-Bourguet, E.; Renou, J.P.; Noctor, G. Arabidopsis GLUTATHIONE REDUCTASE1 plays a crucial role in leaf responses to intracellular hydrogen peroxide and in ensuring appropriate gene expression through both salicylic acid and jasmonic acid signaling pathways (2010), Plant Physiol., 153, 1144-1160.
[Tandogan 2010c] Tandogan, B.; Ulusu, N.N. Comparative in vitro effects of some metal ions on bovine kidney cortex glutathione reductase (2010), Prep. Biochem. Biotechnol., 40, 405-411.
[Garcia-Leiro 2010] Garcia-Leiro, A.; Cerdan, M.E.; Gonzalez-Siso, M.I. A functional analysis of Kluyveromyces lactis glutathione reductase (2010), Yeast, 27, 431-441.
[Ding 2016] Ding, S.; Jiang, R.; Lu, Q.; Wen, X.; Lu, C. Glutathione reductase 2 maintains the function of photosystem II in Arabidopsis under excess light (2016), Biochim. Biophys. Acta, 1857, 665-677 .
[Ku 2017] Ku, M.; Baek, Y.U.; Kwak, M.K.; Kang, S.O. Candida albicans glutathione reductase downregulates Efg1-mediated cyclic AMP/protein kinase A pathway and leads to defective hyphal growth and virulence upon decreased cellular methylglyoxal content accompanied by activating alcohol dehydrogenase and glycolytic enzymes (2017), Biochim. Biophys. Acta, 1861, 772-788 .
[Plancarte 2017] Plancarte, A.; Nava, G.; Munguia, J.A. A new thioredoxin reductase with additional glutathione reductase activity in Haemonchus contortus (2017), Exp. Parasitol., 177, 82-92 .
[Achary 2015] Achary, V.M.; Reddy, C.S.; Pandey, P.; Islam, T.; Kaul, T.; Reddy, M.K. Glutathione reductase a unique enzyme molecular cloning, expression and biochemical characterization from the stress adapted C4 plant, Pennisetum glaucum (L.) R. Br (2015), Mol. Biol. Rep., 42, 947-962 .
[Rodionova 2017] Rodionova, M.V.; Zharmukhamedov, S.K.; Karacan, M.S.; Venedik, K.B.; Shitov, A.V.; Tunc, T.; Mama?, S.; Kreslavski, V.D.; Karacan, N.; Klimov, V.V.; Allakhverdiev, S.I. Evaluation of new Cu(II) complexes as a novel class of inhibitors against plant carbonic anhydrase, glutathione reductase, and photosynthetic activity in photosystem II (2017), Photosynth. Res., 133, 139-153 .
[Yu 2013] Yu, X.; Pasternak, T.; Eiblmeier, M.; Ditengou, F.; Kochersperger, P.; Sun, J.; Wang, H.; Rennenberg, H.; Teale, W.; Paponov, I.; Zhou, W.; Li, C.; Li, X.; Palme, K. Plastid-localized glutathione reductase2-regulated glutathione redox status is essential for Arabidopsis root apical meristem maintenance (2013), Plant Cell, 25, 4451-4468 .
[Deng 2015] Deng, Z.; Zhao, M.; Liu, H.; Wang, Y.; Li, D. Molecular cloning, expression profiles and characterization of a glutathione reductase in Hevea brasiliensis (2015), Plant Physiol. Biochem., 96, 53-63 .
[Lueersen 2013] Lueersen, K.; Stegehake, D.; Daniel, J.; Drescher, M.; Ajonina, I.; Ajonina, C.; Hertel, P.; Woltersdorf, C.; Liebau, E. The glutathione reductase GSR-1 determines stress tolerance and longevity in Caenorhabditis elegans (2013), PLoS ONE, 8, e60731 .
[Gonul Baltaci 2018] Gonul Baltaci, N.; Guler, C.; Ceylan, H.; Kalin, S.N.; Adem, S.; Kocpinar, E.F.; Erdogan, O.; Budak, H. In vitro and in vivo effects of iron on the expression and activity of glucose 6-phosphate dehydrogenase, 6-phosphogluconate dehydrogenase, and glutathione reductase in rat spleen (2018), J. Biochem. Mol. Toxicol., 2018, e22229 .
[Horn 2018] Horn, T.; Bettray, W.; Slusarenko, A.; Gruhlke, M. S-Allylmercaptoglutathione is a substrate for glutathione reductase (E.C. 1.8.1.7) from yeast (Saccharomyces cerevisiae) (2018), Antioxidants (Basel), 7, 86 .
[Gholampour-Faroji 2019] Gholampour-Faroji, N.; Farazmand, R.; Hemmat, J.; Haddad-Mashadrizeh, A. Modeling, stability and the activity assessment of glutathione reductase from Streptococcus thermophilus insights from the in-silico simulation study (2019), Comput. Biol. Chem., 83, 107121 .
[Harasgama 2020] Harasgama, J.C.; Kasthuriarachchi, T.D.W.; Kwon, H.; Wan, Q.; Lee, J. Molecular and functional characterization of a mitochondrial glutathione reductase homolog from redlip mullet (Liza haematocheila) Disclosing its antioxidant properties in the fish immune response mechanism (2020), Dev. Comp. Immunol., 113, 103785 .
[VuThi 2019] VuThi, H.; Jang, S.H.; Lee, C. Cloning and characterization of a thermostable glutathione reductase from a psychrophilic Arctic bacterium Sphingomonas sp. (2019), FEMS Microbiol. Lett., 366, fnz218 .
[Venancio-Brochi 2021] Venancio-Brochi, J.C.; Pereira, L.M.; Calil, F.A.; Teixeira, O.; Baroni, L.; Abreu-Filho, P.G.; Braga, G.U.L.; Nonato, M.C.; Yatsuda, A.P. Glutathione reductase A cytoplasmic antioxidant enzyme and a potential target for phenothiazinium dyes in Neospora caninum (2021), Int. J. Biol. Macromol., 187, 964-975 .
[Wang 2020] Wang, Y.; Wang, Q.; Hou, Y. A new cold-adapted and salt-tolerant glutathione reductase from antarctic psychrophilic bacterium Psychrobacter sp. and its resistance to oxidation (2020), Int. J. Mol. Sci., 21, 420 .
[Dalmizrak 2018] Dalmizrak, O.; Terali, K.; Abdullah, R.K.; Ozer, N. Mechanistic and structural insights into the in vitro inhibitory action of hypericin on glutathione reductase purified from bakers yeast (2018), J. Biochem. Mol. Toxicol., 32, e22051 .
[Hoffmann 2017] Hoffmann, C.; Dietrich, M.; Herrmann, A.K.; Schacht, T.; Albrecht, P.; Methner, A. Dimethyl fumarate induces glutathione recycling by upregulation of glutathione reductase (2017), Oxid. Med. Cell. Longev., 2017, 6093903 .
[Liu 2020] Liu, H.J.; Wang, X.; Yang, Z.L.; Ren, L.L.; Qian, T.T. Identification and biochemical characterization of the glutathione reductase family from Populus trichocarpa (2020), Plant Sci., 294, 110459 .